A compound

Properties:
  Formula: C21H29ClO3
  Exact mass: 364.1805
  Mol weight: 364.90

This compound is Clostebol acetate.
KEGG compound C18374

Comment:
  Same as: D07732

Cross-references:
  CAS: 855-19-6
  PubChem: 124489048
  ChEBI: 81712
